XKR7 (Homo sapiens): relations recorded in Comparative Toxicogenomics Database

XKR7 is affected by aflatoxin B1 [PMID 30157460]; aristolochic acid A [PMID 33212167]; benzo[a]pyrene [PMID 27901495]; benzo[e]pyrene [PMID 30157460]; methapyrilene [PMID 30157460]; valproic acid [PMID 29154799].